Pathway figure: Removing the Bottleneck: Introducing cMatch - A Lightweight Tool for Construct-Matching in Synthetic Biology
Paper: Removing the Bottleneck: Introducing cMatch - A Lightweight Tool for Construct-Matching in Synthetic Biology. Alexis Casas, et al. Front Bioeng Biotechnol. 2021;9:785131. PMC8784771, F7

Caption: The 3-Gene Lycopene Pathway and its Implementation with an Operon Design. (A) The lycopene pathway is made up of only 3 enzymes (CrtE, CrtB and CrtI) - making it a very popular test bed in metabolic and combinatorial pathway engineering. (B) The design is made up of 3 genes in the set order CrtE-CrtI-CrtB. An inducible promoter is used to drive the operon and an insulating element RiboJ is inserted post promoter.
